TRNA-queuosine biosynthesis in Campylobacter jejuni subsp. doylei (strain ATCC BAA-1458 / RM4099 / 269.97)

Class: tRNA modification

Member: NADPH-dependent 7-cyano-7-deazaguanine reductase, gene queF (JJD26997_2097), UniProt A7H668, EC 1.7.1.13
  7-aminomethyl-7-carbaguanine + 2 NADP(+) = 7-cyano-7-carbaguanine + 2 NADPH + 3 H(+) [RHEA:13409]
  Location: Cytoplasm
  Function: Catalyzes the NADPH-dependent reduction of 7-cyano-7-deazaguanine (preQ0) to 7-aminomethyl-7-deazaguanine (preQ1).
  Evidence for the pathway: by sequence model
Member: Queuine tRNA-ribosyltransferase, gene tgt (JJD26997_0779), UniProt A7H331, EC 2.4.2.29
  7-aminomethyl-7-carbaguanine + guanosine(34) in tRNA = 7-aminomethyl-7-carbaguanosine(34) in tRNA + guanine [RHEA:24104]
  Cofactors: Zn(2+)
  Function: Catalyzes the base-exchange of a guanine (G) residue with the queuine precursor 7-aminomethyl-7-deazaguanine (PreQ1) at position 34 (anticodon wobble position) in tRNAs with GU(N) anticodons (tRNA-Asp, -Asn, -His and -Tyr). Catalysis occurs through a double-displacement mechanism. The nucleophile active site attacks the C1' of nucleotide 34 to detach the guanine base from the RNA, forming a covalent enzyme-RNA intermediate. The proton acceptor active site deprotonates the incoming PreQ1, allowing a nucleophilic attack on the C1' of the ribose to form the product. After dissociation, two additional enzymatic reactions on the tRNA convert PreQ1 to queuine (Q), resulting in the hypermodified nucleoside queuosine (7-(((4,5-cis-dihydroxy-2-cyclopenten-1-yl)amino)methyl)-7-deazaguanosine).
  Evidence for the pathway: by sequence model
